Organism: Rattus norvegicus
Source: PhosphoSitePlus regulatory sites

Modified sites with a known effect (1):
- T198 phosphorylation: RVKGRTWtLCGTPEY | domain Pkinase | process: signaling pathway regulation | note: diabetes-type1 and type2-related signaling in brain | PMID 23490331

Protein: Prkaca (protein kinase cAMP-activated catalytic subunit alpha)
Protein type: EC 2.7.11.11; KINASE; Kinase, protein; Protein kinase, AGC; Protein kinase, Ser/Thr (non-receptor)
UniProt: P27791
